isoleucine
Type: small molecule
Organism: Homo sapiens
Identifier: CHEBI:24898

Targets:
1. isoleucine (small molecule) up-regulates the quantity of AminoAcids (stimulus). PMID 29259120
2. isoleucine (small molecule) up-regulates the quantity of Ile-tRNA(Ile) (small molecule) as its precursor. PMID 28271488